2,22-dideoxyecdysone + 2 reduced [adrenodoxin] + O2 + 2 H(+) = 22-deoxyecdysone + 2 oxidized [adrenodoxin] + H2O
Rhea reaction RHEA:83255

Left side:
- 2,22-dideoxyecdysone: CHEBI:80530; formula C27H44O4, charge 0; SMILES C[C@H](CCCC(C)(C)O)[C@H]1CC[C@@]2(O)C3=CC(=O)[C@@H]4C[C@@H](O)CC[C@]4(C)[C@H]3CC[C@]12C
- O2 [dioxygen]: CHEBI:15379; formula O2, charge 0; SMILES O=O
- 2 x reduced [adrenodoxin]: GENERIC:9998; reactive part [2Fe-2S](1+) (CHEBI:33738)
- 2 x H(+) [hydron]: CHEBI:15378; formula H, charge 1; SMILES [H+]
Right side:
- 22-deoxyecdysone: CHEBI:232767; formula C27H44O5, charge 0; SMILES C[C@H](CCCC(C)(C)O)[C@H]1CC[C@@]2(O)C3=CC(=O)[C@@H]4C[C@@H](O)[C@@H](O)C[C@]4(C)[C@H]3CC[C@]12C
- H2O [water]: CHEBI:15377; formula H2O, charge 0; SMILES O
- 2 x oxidized [adrenodoxin]: GENERIC:9999; reactive part [2Fe-2S](2+) (CHEBI:33737)
Reaction SMILES (left to right): [H][C@@]12C[C@@H](O)CC[C@]1(C)[C@@]1([H])CC[C@@]3(C)[C@@](O)(CC[C@]3([H])[C@H](C)CCCC(C)(C)O)/C1=C/C2=O.S1[Fe]S[Fe+]1.S1[Fe]S[Fe+]1.O=O.[H+].[H+]>>[H][C@@]12C[C@@H](O)[C@@H](O)C[C@]1(C)[C@@]1([H])CC[C@@]3(C)[C@@](O)(CC[C@]3([H])[C@H](C)CCCC(C)(C)O)/C1=C/C2=O.S1[Fe+]S[Fe+]1.S1[Fe+]S[Fe+]1.[H]O[H]
Status: approved, chemically balanced.
Gene Ontology function: GO:0042768 ecdysteroid 2-hydroxylase activity

Enzymes curated in Swiss-Prot (1 proteins, 1 organisms):
- Drosophila melanogaster (Fruit fly): sad, Cytochrome P450 315a1, mitochondrial (Q9VGH1; experimental; PMID:12177427)

Literature: PMID:12177427
